iSF_1195: Reactions with no subsystem
Organism: Shigella flexneri 2a str. 301
11 reactions and 11 genes.

- Choline + NAD+ -> Betaine aldehyde + H+ + NADH in the cytosol. Choline dehydrogenase (EC 1.1.1.1), encoded by adhE [SF1240] or yiaY [SF3627]. Rhea 33054, 33052; KEGG R08557; MetaNetX MNXR96697.
- 2,3-dehydroadipyl-CoA + H2O -> (3S)-3-Hydroxyadipyl-CoA in the cytosol. 2,3-dehydroadipyl-CoA hydratase (EC 4.2.1.17), encoded by fadB [SF3922] or fadJ [SF2419]. Rhea 34864, 34866; MetaNetX MNXR97357.
- NADP+ + D-Sorbitol 6-phosphate -> H+ + NADPH + Sorbose 1-phosphate in the cytosol. L-sorbosone dehydrogenase, encoded by sorE [SF4088]. MetaNetX MNXR104278.
- Glucosyl-galactosyl-glucosyl-inner core oligosaccharide lipid A + UDPglucose -> Glucosyl-glucosyl-galactosyl-glucosyl-inner core oligosaccharide lipid A + H+ + UDP in the cytosol. Glucosyltransferase III (LPS core synthesis), encoded by waaJ [SF3664]. MetaNetX MNXR143139.
- 2-Octaprenyl-6-methoxy-1,4-benzoquinone + S-Adenosyl-L-methionine -> 2-Octaprenyl-3-methyl-6-methoxy-1,4-benzoquinone + S-Adenosyl-L-homocysteine + H+ in the cytosol. URFGTT (EC 2.1.1.163, 2.1.1.201), encoded by ubiE [SF3911]. Rhea 26464, 26463; KEGG R04990; MetaNetX MNXR105158.
- H2O + Raffinose C18H32O16 -> D-Fructose + Melibiose in the cytosol. Raffinose hydrolyzing enzyme (EC 3.2.1.26), encoded by SF2430. MetaNetX MNXR143330.
- FAD + L-Malate -> FADH2 + Oxaloacetate in the cytosol. (S)-Malate:(acceptor) oxidoreductase (EC 1.1.5.4), encoded by mqo. Rhea 31291, 31292; KEGG R01257; MetaNetX MNXR97508.
- 2-Demethylmenaquinone 8 + S-Adenosyl-L-methionine -> S-Adenosyl-L-homocysteine + H+ + Menaquinone 8 in the cytosol. S-adenosylmethione:2-demethylmenaquinone methyltransferase, encoded by ubiE [SF3911]. MetaNetX MNXR95823.
- O2 + Phenylpyruvate -> 2-Hydroxyphenylacetate + CO2 in the cytosol. Phenylpyruvate:oxygen oxidoreductase (hydroxylating,decarboxylating) (EC 1.13.11.27), encoded by SF4283. Rhea 31107, 31109; KEGG R01372; MetaNetX MNXR126511.
- H2O + Sucrose 6-phosphate -> D-Fructose + D-Glucose 6-phosphate in the cytosol. Beta-fructofuranosidase (EC 3.2.1.26), encoded by SF2430. KEGG R03921; MetaNetX MNXR99590.
- L-Malate [extracellular space] + Sodium [extracellular space] -> L-Malate [periplasm] + Sodium [periplasm]. Na+/malate symporter, encoded by ybhI [SF0891]. MetaNetX MNXR101368.

Genes: adhE, yiaY, fadB, fadJ, sorE, waaJ, ubiE, SF2430, mqo, SF4283, ybhI